MNXR156083: reaction in the MetaNetX namespace

Reaction: CoA-24-ene-cholest-4-en-3-one C8 side chain + H2O = CoA-24-hydroxy-cholest-4-en-3-one C8 side chain
Not balanced or not checked.

The same reaction in each source database:
- BiGG ECHA191: CoA-24-hydroxy-cholest-4-en-3-one C8 side chain = H2O H2O + CoA-24-ene-cholest-4-en-3-one C8 side chain
